Organism: Proteus mirabilis (strain HI4320)

Sub-pathway: S-methyl-5-thio-alpha-D-ribose 1-phosphate from S-methyl-5'-thioadenosine (hydrolase route)
Step 1 of 2: 5'-methylthioadenosine/S-adenosylhomocysteine nucleosidase, gene mtnN (PMI0214), UniProt B4EUF0, EC 3.2.2.9
  S-adenosyl-L-homocysteine + H2O = S-(5-deoxy-D-ribos-5-yl)-L-homocysteine + adenine [RHEA:17805]
  S-methyl-5'-thioadenosine + H2O = 5-(methylsulfanyl)-D-ribose + adenine [RHEA:13617]
  5'-deoxyadenosine + H2O => 5-deoxy-D-ribose + adenine [RHEA:29859]
  Function: Catalyzes the irreversible cleavage of the glycosidic bond in both 5'-methylthioadenosine (MTA) and S-adenosylhomocysteine (SAH/AdoHcy) to adenine and the corresponding thioribose, 5'-methylthioribose and S-ribosylhomocysteine, respectively. Also cleaves 5'-deoxyadenosine, a toxic by-product of radical S-adenosylmethionine (SAM) enzymes, into 5-deoxyribose and adenine. Thus, is required for in vivo function of the radical SAM enzymes biotin synthase and lipoic acid synthase, that are inhibited by 5'-deoxyadenosine accumulation.
  Evidence for the pathway: by sequence model

Pathway: L-methionine biosynthesis via salvage pathway (amino-acid biosynthesis) in Proteus mirabilis (strain HI4320).
